CDK11 regulates pre-mRNA splicing by phosphorylation of SF3B1 (Human).
Organism: Homo sapiens
Type: Gene Ontology causal activity model

Activities in causal order:
1. cyclin-dependent protein serine/threonine kinase regulator activity, enabled by CCNL2 (part of cyclin L-CDK11 complex) [PMID 38059508]
   input: CDK11B [PMID 38059508]
   occurs in: nuclear speck [PMID 18216018]
   part of: regulation of mRNA splicing, via spliceosome [PMID 36104565, PMID 38059508]
   directly positively regulates (+) step 3 (CDK11B cyclin-dependent protein serine/threonine kinase activity) [PMID 38059508]
2. cyclin-dependent protein serine/threonine kinase regulator activity, enabled by SAP30BP [PMID 38059508]
   input: CDK11B [PMID 38059508]
   occurs in: nuclear speck [PMID 38059508]
   part of: regulation of mRNA splicing, via spliceosome [PMID 38059508]
   directly positively regulates (+) step 3 (CDK11B cyclin-dependent protein serine/threonine kinase activity) [PMID 38059508]
3. cyclin-dependent protein serine/threonine kinase activity, enabled by CDK11B (part of cyclin L-CDK11 complex) [PMID 36104565]
   input: SF3B1 [PMID 36104565]
   occurs in: nuclear speck [PMID 9580558]
   part of: regulation of mRNA splicing, via spliceosome [PMID 36104565]
   directly positively regulates (+) step 4 (SF3B1 pre-mRNA binding) [PMID 36104565]
4. pre-mRNA binding, enabled by SF3B1 (part of U12-type spliceosomal complex) [PMID 27720643]
   occurs in: nuclear speck [PMID 28541300]
   part of: spliceosomal complex assembly (part of mRNA splicing, via spliceosome) [PMID 36104565]

Gene products: CCNL2, CDK11B, SAP30BP, SF3B1